A KEGG ortholog group

[Pathways]
  Epithelial cell signaling in Helicobacter pylori infection (map05120)

[Modules]
  Helicobacter pylori pathogenicity signature, cagA pathogenicity island (M00564)

[Functional classification]
  KEGG Orthology (KO) > Brite Hierarchies > Protein families: signaling and cellular processes > Secretion system
  Secretion system > Type IV secretion system > Cag pathogenicity island (PAI) protein

This ortholog is cag pathogenicity island protein 3.
KEGG ortholog K12088
Symbol: cag3

[Cross-references]
  TC: 3.A.7.12.1

[References]
  Kutter S et al. Protein subassemblies of the Helicobacter pylori Cag type IV secretion system revealed by localization and interaction studies. J Bacteriol 190:2161-71 (2008) doi:10.1128/JB.01341-07
  Fischer W et al. Systematic mutagenesis of the Helicobacter pylori cag pathogenicity island: essential genes for CagA translocation in host cells and induction of interleukin-8. Mol Microbiol 42:1337-48 (2001) doi:10.1046/j.1365-2958.2001.02714.x
